A compound

Properties:
  Formula: C24H34O
  Exact mass: 338.261
  Mol weight: 338.5262

Name of this compound: 3-(2,4-Cyclopentadien-1-ylidene)-5alpha-androstan-17beta-ol
KEGG compound C14915

Cross-references:
  PubChem: 17395913
  ChEBI: 79440
  NIKKAJI: J2.790.713J
